SETD2: innate immunity interactions
Curated in InnateDB. Organism: Homo sapiens.

- SETD2 interacts with SMAD3 (physical association). coimmunoprecipitation, epithelial cell, embryonic kidney cell line, PMID 21988832; affinity chromatography technology, PMID 21988832